Activation, JNK leads to Activation, FOXO
Key event relationship 1380, AOP-Wiki
Upstream event: Activation, JNK
Downstream event: Activation, FOXO

Part of:
- Activation of c-Jun N-terminal kinase (JNK) and Forkhead box O (FOXO) and reduction of WNT pathways leading to reproductive failure: Integrated multi-OMICS approach for AOP building (AOP 210)